Pathway figure: Cartoon of glucose metabolism via pyruvate in neurons (left—N) and astrocytes (right—A) and of glutamine-glutamate (Gamma-aminobutyric acid, GABA) cycling
Paper: Glutamine-Glutamate Cycle Flux Is Similar in Cultured Astrocytes and Brain and Both Glutamate Production and Oxidation Are Mainly Catalyzed by Aspartate Aminotransferase. Leif Hertz, et al. Biology (Basel). 2017 Mar;6(1):17. PMC5372010, F1
Text mining of the figure suggests these Homo sapiens genes: MAL

Caption: Cartoon of glucose metabolism via pyruvate in neurons (left—N) and astrocytes (right—A) and of glutamine-glutamate (γ-aminobutyric acid, GABA) cycling. This figure shows (i) metabolic pathways; (ii) metabolic rates (µmol/min per 100 mg protein or 1 g wet wt); and (iii) inhibition by excess extracellular glutamate or glutamine. One molecule of glucose is metabolized by glycolysis in the cytosol to two molecules of pyruvate in a complex and strictly regulated pathway (not shown). In both neurons and astrocytes pyruvate metabolism via acetyl coenzyme A (ac.CoA) leads to formation of citrate in the tricarboxylic acid (TCA) cycle by condensation with preexisting oxaloacetate (OAA), an end result of the previous turn of the cycle. Citrate oxidation in the TCA cycle includes two decarboxylations, resulting in re-formation of oxaloacetate, ready for another turn of the cycle, and reduction of NAD+ to NADH (and a single FAD to FADH2), leading to large amounts of energy (ATP) via re-oxidation in the electron transport chain. Pyruvate carboxylation, which is active in astrocytes, but not in neurons, creates a new molecule of oxaloacetate, which after condensation with acetyl coenzyme A, forms citrate that is metabolized in the TCA cycle to α-ketoglutarate (α-KG), which can leave the cycle to form glutamate (glu), catalyzed by aspartate aminotransferase (AAT). Further metabolism by the cytosolic and astrocyte-specific enzyme glutamine synthetase leads to the formation of glutamine (gln), which after transport to neurons is converted to transmitter glutamate or GABA in complex reactions (reviewed in []). Released transmitter glutamate is almost quantitatively re-accumulated in astrocytes, together with at least part of the released GABA (upper line of glu-gln cycle) and re-accumulated in the astrocytic cytosol. Here, 75%–80% is converted to glutamine and re-enters the glutamine-glutamate (GABA) cycle. The remaining 20%–25% is oxidatively degraded. This paper suggests that the default mechanism for the initial conversion of glutamate to α-KG is also transamination by AAT (see ), but it does not exclude a minor contribution by glutamate dehydrogenase (GDH). Operation of AAT in two opposite directions is thermodynamically possible since the reactions take place in two different compartments (cytosol and mitochondria) and also are temporally separate. α-KG is metabolized via malate, which can exit to the cytosol and be decarboxylated by cytosolic malic enzyme to pyruvate, which is oxidized in the TCA cycle via acetyl coenzyme A. Another possibility is that malate does not exit the TCA cycle but is further metabolized to α-KG after condensation with acetyl coenzyme A, allowing re-synthesis of another molecule of glutamate from only one molecule of pyruvate []. The degraded glutamate/GABA must in the long term be replaced by a quantitatively similar production of glutamate from glucose, in the first case by complete de novo synthesis from one molecule glucose, in the second from one half of a glucose molecule. However, temporary fluctuations in the content of glutamate occur. The initial part of GABA metabolism is different, as all GABA is metabolized via succinic semialdehyde, succinate and α-KG to glutamate. Numbers in black show rates re-calculated as µmol/min per 100 mg protein based on rate of glucose uptake in our own cultured astrocytes, and those in red are in vivo rates from []. The percentage distribution between metabolism via pyruvate carboxylation and acetyl coenzyme A is based on averages of results tabulated in []. Those for glutamate metabolism to either α-KG or glutamine are from []. The in vivo results that 40% of 0.8 µmol/min per 100 mg protein is metabolized via pyruvate carboxylation is consistent with the pyruvate carboxylation rates found by Kaufman and Driscoll [] and overall the correlation between the metabolic rates in vivo and in culture is remarkably good, although other authors have described lower rates of glucose metabolism in cultured astrocytes. It should also be kept in mind that lightly anaesthetized mice have been used in most in vivo studies. Blue arrows: Suggested prevention of glutamate formation from α-KG and accompanying aspartate utilization by the presence of high extracellular concentrations of glutamate or glutamine, with the consequence that the AAT-mediated, coupled glutamate formation and degradation illustrated in can no longer operate. This appears to be the reason that so many studies have concluded that glutamate oxidation is catalyzed by GDH, whereas studies using low glutamate/glutamine concentrations find that AAT is involved. Modified from [].
